A human disease entry

Genes:
TGFA (overexpression) (transforming growth factor alpha)
IGF2 (overexpression) (insulin like growth factor 2)
IGF1R (overexpression) (insulin like growth factor 1 receptor)
TERT (overexpression) (telomerase reverse transcriptase)
FZD7 (overexpression) (frizzled class receptor 7)
HGF (overexpression) (hepatocyte growth factor)
MET (mutation, overexpression) (MET proto-oncogene, receptor tyrosine kinase)
MYC (amplification) (MYC proto-oncogene, bHLH transcription factor)
RB1 (loss) (RB transcriptional corepressor 1)
CDKN2A (deletion) (cyclin dependent kinase inhibitor 2A)
TGFBR2 (reduced expression) (transforming growth factor beta receptor 2)
TP53 (tumor protein p53)
PTEN (phosphatase and tensin homolog)
CTNNB1 (catenin beta 1)
AXIN1 (axin 1)
KEAP1 (kelch like ECH associated protein 1)
NFE2L2 (NFE2 like bZIP transcription factor 2)
PIK3CA (phosphatidylinositol-4,5-bisphosphate 3-kinase catalytic subunit alpha)
ARID1A (AT-rich interaction domain 1A)
ARID2 (AT-rich interaction domain 2)
CASP8 (caspase 8)
IGF2R (insulin like growth factor 2 receptor)
APC (APC regulator of Wnt signaling pathway)
PDGFRL (platelet derived growth factor receptor like)

Pathogens:
Hepatitis B virus
Hepatitis C virus

Pathways:
Wnt signaling pathway (hsa04310)
Calcium signaling pathway (hsa04020)
PI3K-Akt signaling pathway (hsa04151)

Networks:
Hepatitis B virus (HBV) (nt06162)
Hepatitis C virus (HCV) (nt06163)
this disease (nt06263)
WNT signaling (nt06505)
TGFB signaling (nt06507)
TNF signaling (nt06516)
TLR signaling (nt06517)
JAK-STAT signaling (nt06518)
RLR signaling (nt06519)
NLR signaling (nt06521)
Apoptosis (nt06524)
Calcium signaling (nt06528)
Cadherin signaling (nt06549)
Lysosome biogenesis (nt06550)

Drugs:
Sorafenib tosylate
Regorafenib hydrate
Cabozantinib s-malate
Lenvatinib mesylate
Nivolumab
Pembrolizumab
Pembrolizumab and berahyaluronidase alfa
Durvalumab
Atezolizumab
Bevacizumab
Ramucirumab
Ipilimumab
Tremelimumab

This disease is Hepatocellular carcinoma.
KEGG disease H00048
Also called: Liver cancer
Category: Cancer

Hepatocellular carcinoma (HCC) is a major type of primary liver cancer and one of the rare human neoplasms etiologically linked to viral factors. It has been shown that, after HBV/HCV infection and alcohol or aflatoxin B1 exposure, genetic and epigenetic changes occur. The recurrent mutated genes were found to be highly enriched in multiple key driver signaling processes, including telomere maintenance, TP53, cell cycle regulation, the Wnt/beta-catenin pathway (CTNNB1 and AXIN1), the phosphatidylinositol-3 kinase (PI3K)/AKT/mammalian target of rapamycin (mTOR) pathway. Recent studies using whole-exome sequencing have revealed recurrent mutations in new driver genes involved in the chromatin remodelling (ARID1A and ARID2) and the oxidative stress (NFE2L2) pathways.

Disease pathway maps:
Hepatocellular carcinoma (hsa05225)

Classification:
Human diseases in ICD-11 classification > 02 Neoplasms > Malignant neoplasms, except primary neoplasms of lymphoid, haematopoietic, central nervous system or related tissues > Malignant neoplasms, stated or presumed to be primary, of specified sites, except of lymphoid, haematopoietic, central nervous system or related tissues > Malignant neoplasms of digestive organs > 2C12  Malignant neoplasms of liver or intrahepatic bile ducts
Pathway-based classification of diseases > Signal transduction > nt06526  MAPK signaling
Pathway-based classification of diseases > Signal transduction > nt06505  WNT signaling
Pathway-based classification of diseases > Signal transduction > nt06507  TGFB signaling
Pathway-based classification of diseases > Signal transduction > nt06518  JAK-STAT signaling
Pathway-based classification of diseases > Signal transduction > nt06516  TNF signaling
Pathway-based classification of diseases > Signal transduction > nt06528  Calcium signaling
Pathway-based classification of diseases > Cellular processes > nt06549  Cadherin signaling
Pathway-based classification of diseases > Cellular processes > nt06550  Lysosome biogenesis
Pathway-based classification of diseases > Cellular processes > nt06524  Apoptosis
Pathway-based classification of diseases > Immune system > nt06517  TLR signaling
Pathway-based classification of diseases > Immune system > nt06521  NLR signaling
Pathway-based classification of diseases > Immune system > nt06519  RLR signaling
Tumor markers [br08442.html]
Cancer-associated carbohydrates [br08441.html]

Cross-references:
ICD-11: 2C12.0
MeSH: D006528
OMIM: 114550

References:
Kudo M. Signaling pathway and molecular-targeted therapy for hepatocellular carcinoma. Dig Dis 29:289-302 (2011) doi:10.1159/000327562
Niu ZS et al. Genetic alterations in hepatocellular carcinoma: An update. World J Gastroenterol 22:9069-9095 (2016) doi:10.3748/wjg.v22.i41.9069
Breuhahn K et al. Dysregulation of growth factor signaling in human hepatocellular carcinoma. Oncogene 25:3787-800 (2006) doi:10.1038/sj.onc.1209556
Whittaker S et al. The role of signaling pathways in the development and treatment of hepatocellular carcinoma. Oncogene 29:4989-5005 (2010) doi:10.1038/onc.2010.236
Minguez B et al. Pathogenesis of hepatocellular carcinoma and molecular therapies. Curr Opin Gastroenterol 25:186-94 (2009) doi:10.1097/MOG.0b013e32832962a1
Suriawinata A and Xu R. An update on the molecular genetics of hepatocellular carcinoma. Semin Liver Dis 24:77-88 (2004) doi:10.1055/s-2004-823102
Huang J et al. Exome sequencing of hepatitis B virus-associated hepatocellular carcinoma. Nat Genet 44:1117-21 (2012) doi:10.1038/ng.2391
Villanueva A et al. Genomics and signaling pathways in hepatocellular carcinoma. Semin Liver Dis 27:55-76 (2007) doi:10.1055/s-2006-960171
Rocken C and Carl-McGrath S. Pathology and pathogenesis of hepatocellular carcinoma. Dig Dis 19:269-78 (2001) doi:10.1159/000050693
Thorgeirsson SS and Grisham JW. Molecular pathogenesis of human hepatocellular carcinoma. Nat Genet 31:339-46 (2002) doi:10.1038/ng0802-339
Taguchi K et al. Molecular mechanisms of the Keap1-Nrf2 pathway in stress response and cancer evolution. Genes Cells 16:123-40 (2011) PMID:21251164 [KEAP1, NFE2L2]
Yoo NJ et al. Somatic mutations of the KEAP1 gene in common solid cancers. Histopathology 60:943-52 (2012) PMID:22348534 [KEAP1, NFE2L2]
Guichard C et al. Integrated analysis of somatic mutations and focal copy-number changes identifies key genes and pathways in hepatocellular carcinoma. Nat Genet 44:694-8 (2012) PMID:22561517 [CTNNB1, AXIN1, ARID1A, ARID2]
Granito A et al. c-MET receptor tyrosine kinase as a molecular target in advanced hepatocellular carcinoma. J Hepatocell Carcinoma 2:29-38 (2015) PMID:27508192 [MET]
Lee JW et al. PIK3CA gene is frequently mutated in breast carcinomas and hepatocellular carcinomas. Oncogene 24:1477-80 (2005) PMID:15608678 [PIK3CA]
Nault JC et al. High frequency of telomerase reverse-transcriptase promoter somatic mutations in hepatocellular carcinoma and preneoplastic lesions. Nat Commun 4:2218 (2013) PMID:23887712 [TERT]
Soung YH et al. Caspase-8 gene is frequently inactivated by the frameshift somatic mutation 1225_1226delTG in hepatocellular carcinomas. Oncogene 24:141-7 (2005) PMID:15531912 [CASP8]
De Souza AT et al. M6P/IGF2R gene is mutated in human hepatocellular carcinomas with loss of heterozygosity. Nat Genet 11:447-9 (1995) PMID:7493029 [IGF2R]
Oda H et al. Somatic mutations of the APC gene in sporadic hepatoblastomas. Cancer Res 56:3320-3 (1996) PMID:8764128 [APC]
Fujiwara Y et al. A 3-Mb physical map of the chromosome region 8p21.3-p22, including a 600-kb region commonly deleted in human hepatocellular carcinoma, colorectal cancer, and  non-small cell lung cancer. Genes Chromosomes Cancer 10:7-14 (1994) PMID:7519877 [PDGFRL]
